malvidin-3-O-glucoside-4 vinyl
Rattus norvegicus, Comparative Toxicogenomics Database, MeSH C480486

Interactions in context:
- malvidin-3-O-glucoside-4 vinyl inhibits the reaction [[PDGFB protein binds to PDGFB protein] which results in increased phosphorylation of AKT1 protein] (PMID 21871475)
- malvidin-3-O-glucoside-4 vinyl inhibits the reaction [[PDGFB protein binds to PDGFB protein] which results in increased phosphorylation of MAPK1 protein] (PMID 21871475)
- malvidin-3-O-glucoside-4 vinyl inhibits the reaction [[PDGFB protein binds to PDGFB protein] which results in increased phosphorylation of MAPK3 protein] (PMID 21871475)
- malvidin-3-O-glucoside-4 vinyl inhibits the reaction [[PDGFB protein binds to PDGFB protein] which results in increased phosphorylation of PDGFRB protein] (PMID 21871475)
- malvidin-3-O-glucoside-4 vinyl inhibits the reaction [[PDGFB protein binds to PDGFB protein] which results in increased phosphorylation of PLCG1 protein] (PMID 21871475)
- malvidin-3-O-glucoside-4 vinyl results in decreased activity of [PDGFB protein binds to PDGFB protein] (PMID 21871475)
